Organism: Homo sapiens
Source: UniProt keyword, keyword

Members (18):
1. CHI3L1, COMT, DAO, DAOA, DISC1, DRD3, DTNBP1, KCTD13, MTHFR, NRXN1, PRODH, RBM12, RGS4, RTN4R, SHANK3, SLC1A1, SMARCA2, SYN2

Category: Schizophrenia